Regulon: BPSS1200 regulon
Species: Burkholderia phymatum STM815
Database: RegPrecise 3
Regulator family: GntR/MocR
Regulator locus tag: Bphy_4510
Regulog: BPSS1200 - Burkholderia
Regulator type: Transcription factor
Size: 1 genes in 1 operons
Method: comparative genomics reconstruction; positions are relative to the first gene's start codon

Regulated operons:
- PF02627. Site: AGTGGTCAC-(15)-ATTGGCCAT-(5)-ATGGCCAGT at -107 (score 13.2). Genes: PF02627 (Bphy_4060): 4-carboxymuconolactone decarboxylase domain/alkylhydroperoxidase AhpD family core domain protein.
